Ccna2-Cdk2 complex
Mus musculus, CORUM

Functions: cell cycle arrest
Purification: coimmunoprecipitation
Reference: PMID 8534916

Subunits (2):
- Ccna2 (cyclin A2): Cyclin-A2
- Cdk2 (cyclin dependent kinase 2): Cyclin-dependent kinase 2
